The Regulator of the Flagellar Protein Export Apparatus, FliK (FliK) Family. (TC 8.A.153)
============================================================

Transporter Classification Database family. Class 8: Accessory Factors Involved in Transport; subclass 8.A: Auxiliary transport proteins.

The Regulator of the Flagellar Protein Export Apparatus, FliK (FliK) Family.

FlhA and FlhB are transmembrane proteins of the flagellar type III protein export apparatus, and their C-terminal cytoplasmic domains (FlhAC and FlhBC) coordinate flagellar protein export with assembly. FlhBC undergoes autocleavage between Asn-269 and Pro-270 in a well-conserved NPTH loop located between FlhBCN and FlhBCC polypeptides and interacts with the C-terminal domain of the FliK ruler when the length of the hook has reached about 55 nm in Salmonella. As a result, the flagellar protein export apparatus switches its substrate specificity, thereby terminating hook assembly and initiating filament assembly. Minamino et al. 2020 reported the role of FlhBC cleavage in the switching mechanism. FlhB(N269A) and FlhB(P270A) mutations do not affect the binding affinity of FlhBC for FliK, but the P270A mutation affects a FliK-dependent conformational change of FlhBC, thereby inhibiting the substrate specificity switching. The FlhA(A489E) mutation in FlhAC suppressed the flhB(P270A) mutation, suggesting that an interaction between FlhBC and FlhAC is critical for the export switching. Possibly the interaction between FliKC and a cleaved form of FlhBC promotes a conformational change in FlhBC, responsible for the termination of hook-type protein export and a structural remodeling of the FlhAC ring responsible for the initiation of filament-type protein export.

The flagellar type III protein export apparatus coordinates protein export with assembly, which allows the flagellum to be built at the cell surface. Hook completion is an important morphological checkpoint for the sequential flagellar assembly process. The protein export apparatus switches its substrate specificity from the hook protein to the filament protein upon hook completion. FliK, FlhB, and FlhA are involved in the export-switching process, and an interaction between FliK and FlhB induces conformational rearrangements in FlhB, followed by a structural remodeling of the FlhA ring structure that terminates hook assembly and initiates filament formation (Minamino et al. 2020).

The flagellar protein export machinery is composed of a PMF-driven transmembrane export gate complex and a cytoplasmic ATPase ring complex consisting of FliH, FliI, and FliJ (Minamino et al. 2021). ATP hydrolysis by the FliI ATPase activates the export gate complex to become an active protein transporter utilizing Δψ to drive proton-coupled protein export. An interaction between FliJ and a transmembrane ion channel protein, FlhA, is a critical step for Δψ-driven protein export. To clarify how Δψ is utilized for flagellar protein export, Minamino et al. 2021 analyzed the export properties of the export gate complex in the absence of FliH and FliI. The protein transport activity of the export gate complex was very low at external pH 7.0 but increased significantly with an increase in Δψ by an upward shift of external pH from 7.0 to 8.5. This observation suggested that the export gate complex is equipped with a voltage-gated mechanism. An increase in the cytoplasmic level of FliJ and a gain-of-function mutation in FlhA significantly reduced the Δψ dependency of flagellar protein export by the export gate complex. However, deletion of FliJ decreased Δψ-dependent protein export significantly. Minamino et al. 2021 proposed that Δψ is required for efficient interaction between FliJ and FlhA to open the FlhA ion channel to conduct protons to drive flagellar protein export in a Δψ-dependent manner.